ligand
Organism: Homo sapiens
Source: connectomeDB2020, functional category of intercellular communication

Members (515):
- 2, ADCYAP1, ADIPOQ, ADM, ADM2, AGRP, AGT, ALKAL1, ALKAL2, AMBN, AMELX, AMELY, AMH, ANG, ANGPT1, ANGPT2, ANGPT4, ANGPTL1, ANGPTL2, ANGPTL3, ANOS1, ANXA1, ANXA2, APELA, APLN, APOB, APOD, APOE, AREG, ARTN, AVP, AZGP1, BAG6, BDNF, BMP10, BMP15, BMP2, BMP3, BMP4, BMP5, BMP6, BMP7, BMP8A, BTC, C1QTNF1, C4B, CALCA, CALCB, CALR, CCK
- CCL1, CCL11, CCL13, CCL14, CCL15, CCL16, CCL17, CCL18, CCL19, CCL2, CCL20, CCL21, CCL22, CCL23, CCL24, CCL25, CCL26, CCL27, CCL28, CCL3, CCL3L1, CCL4, CCL4L1, CCL5, CCL7, CCL8, CCN1, CCN2, CCN3, CCN4, CD160, CD40LG, CD59, CD5L, CD70, CD99, CFP, CGA, CGB8, CGN, CHAD, CIRBP, CLCF1, CLEC11A, CNTN2, COMP, CORT, CP, CRH, CRLF1
- CSF1, CSF2, CSF3, CSH1, CTF1, CX3CL1, CXCL1, CXCL10, CXCL11, CXCL12, CXCL13, CXCL14, CXCL17, CXCL2, CXCL3, CXCL5, CXCL6, CXCL8, CXCL9, CYTL1, DCN, DEFB1, DEFB103B, DEFB106B, DEFB4A, DHH, DKK1, DKK2, DKK4, DLK1, DSPP, EBI3, ECM1, EDA, EDIL3, EDN1, EDN2, EDN3, EFEMP1, EGF, ENAM, ENHO, EPGN, EPO, EREG, FAM3C, FAM3D, FASLG, FBLN1, FCN2
- FGF1, FGF10, FGF13, FGF16, FGF17, FGF18, FGF19, FGF2, FGF20, FGF21, FGF22, FGF23, FGF3, FGF4, FGF5, FGF6, FGF7, FGF8, FGF9, FGL1, FLT3LG, FNDC5, FSHB, FSTL1, FZD8, GAL, GALP, GAS6, GAST, GCG, GDF1, GDF11, GDF15, GDF2, GDF3, GDF5, GDF6, GDF7, GDF9, GDNF, GH1, GH2, GHRH, GHRL, GIP, GNRH1, GNRH2, GPHA2, GPHB5, GPI
- GREM1, GRN, GRP, GUCA2A, GUCA2B, HBEGF, HCRT, HGF, HP, IAPP, IFNA10, IFNA13, IFNA14, IFNA16, IFNA17, IFNA2, IFNA21, IFNA4, IFNA5, IFNA6, IFNA7, IFNA8, IFNB1, IFNE, IFNG, IFNK, IFNL1, IFNL2, IFNL3, IFNL4, IFNW1, IGF1, IGF2, IGFL1, IGFL2, IGFL3, IHH, IL10, IL11, IL12A, IL12B, IL13, IL15, IL16, IL17A, IL17B, IL17C, IL17F, IL18, IL19
- IL1A, IL1B, IL1F10, IL1RN, IL2, IL20, IL21, IL22, IL23A, IL24, IL25, IL26, IL27, IL3, IL31, IL32, IL33, IL34, IL36A, IL36RN, IL4, IL5, IL6, IL7, IL9, INHA, INHBA, INHBB, INHBC, INS, INSL3, INSL5, KISS1, KITLG, KMT2E, KNG1, L1CAM, LACRT, LAMA1, LAMA2, LAMA3, LAMA5, LAMB1, LAMB2, LAMC2, LEAP2, LEFTY2, LEP, LGALS1, LGALS3
- LGALS3BP, LGALS9, LGI1, LGI2, LGI3, LGI4, LHB, LIF, LPA, LRFN5, LRRC4B, LTA, LTBP3, MDK, MEPE, MFGE8, MIA, MICA, MICB, MIF, MLN, MMRN2, MSMP, MST1, MSTN, MUC1, MYL9, MYOC, NDP, NECTIN4, NELL2, NGF, NID1, NID2, NMB, NMS, NMU, NODAL, NPB, NPFF, NPNT, NPPA, NPPB, NPPC, NPS, NPVF, NPW, NPY, NRG1, NRG2
- NRG4, NRTN, NTF3, NTF4, NTN1, NTN3, NTN4, NTNG2, NTS, NXPH1, NXPH2, NXPH3, ORM1, OSM, OSTN, OXT, PCNA, PCSK9, PDCD1LG2, PDGFA, PDGFB, PDGFC, PDGFD, PDYN, PENK, PF4, PF4V1, PGF, PGLYRP1, PIP, PLA2G2A, PLG, PMCH, PNOC, POMC, POSTN, PPBP, PPY, PRG4, PRL, PRLH, PRND, PROK1, PROK2, PSPN, PTH, PTH2, PTHLH, PTN, PYY
- QRFP, RAET1E, RARRES2, RBP3, RELN, RGMA, RLN1, RLN2, RLN3, RPH3A, RSPO1, RSPO2, RSPO3, RSPO4, S100A8, S100A9, SAA1, SCGB1A1, SCGB3A1, SCGB3A2, SCT, SECTM1, SEMA3A, SEMA3B, SEMA3C, SEMA3D, SEMA3E, SEMA3F, SEMA3G, SERPINF1, SFRP2, SFTPA1, SFTPD, SHH, SIRPB2, SLAMF7, SLIT1, SLIT2, SLIT3, SLURP1, SNCA, SOST, SOSTDC1, SPON1, SPON2, SPP1, SPX, SST, TAC1, TAC3
- TAC4, TAFA4, TCN1, TF, TFF2, TFF3, TG, TGFA, TGFB1, TGFB2, TGFB3, THBS1, THBS2, THPO, TNC, TNF, TNFSF10, TNFSF11, TNFSF12, TNFSF13, TNFSF13B, TNFSF14, TNFSF15, TOR2A, TRH, TSHB, TSLP, UCN, UCN2, UCN3, ULBP1, ULBP2, UTS2, UTS2B, VCAM1, VCAN, VEGFA, VEGFB, VEGFC, VEGFD, VIP, VTN, VWF, WNT1, WNT10A, WNT10B, WNT11, WNT16, WNT2, WNT2B
- WNT3, WNT3A, WNT4, WNT5A, WNT5B, WNT6, WNT7A, WNT7B, WNT8A, WNT9A, WNT9B, XCL1, XCL2, YBX1, ZP3